5-amino-6-(D-ribitylamino)uracil---L-tyrosine 4-hydroxyphenyl transferase
KEGG ortholog K11781
Symbol: cofH
EC: 2.5.1.147

Reactions catalysed:
* 5-Amino-6-(1-D-ribitylamino)uracil + L-Tyrosine + S-Adenosyl-L-methionine <=> 5-Amino-5-(4-hydroxybenzyl)-6-(D-ribitylimino)-5,6-dihydrouracil + Iminoglycine + L-Methionine + 5'-Deoxyadenosine (R12161)
* 3-(4-Hydroxyphenyl)pyruvate + 5-Amino-6-(1-D-ribitylamino)uracil + 2 S-Adenosyl-L-methionine + H2O <=> 7,8-Didemethyl-8-hydroxy-5-deazariboflavin + 2 L-Methionine + 2 5'-Deoxyadenosine + Oxalate + NH3 (R09396)

Pathways:
* Methane metabolism (map00680)
* Metabolic pathways (map01100)
* Microbial metabolism in diverse environments (map01120)
* Biosynthesis of cofactors (map01240)

Modules:
* F420 biosynthesis, archaea (M00378)

Functional classification:
* Enzymes > 2. Transferases > 2.5  Transferring alkyl or aryl groups, other than methyl groups > 2.5.1  Transferring alkyl or aryl groups, other than methyl groups (only sub-subclass identified to date) > 2.5.1.147  5-amino-6-(D-ribitylamino)uracil---L-tyrosine 4-hydroxyphenyl transferase

Genes in model organisms:
* Synechocystis sp. PCC 6803: sll1659

Cross-references:
* COG: COG1060
* GO: 0044689

References:
* Philmus B et al. Biosynthetic versatility and coordinated action of 5'-deoxyadenosyl radicals in deazaflavin biosynthesis. J Am Chem Soc 137:5406-13 (2015) doi:10.1021/ja513287k
* Graham DE et al. Identification of the 7,8-didemethyl-8-hydroxy-5-deazariboflavin synthase required for coenzyme F(420) biosynthesis. Arch Microbiol 180:455-64 (2003) doi:10.1007/s00203-003-0614-8
